Relations of Homo sapiens ALKBH8 in Comparative Toxicogenomics Database, through Pathway Commons
Gene-to-gene relations here were derived automatically, often by joining two papers through a shared chemical. They need not mean that one gene acts on the other.

ALKBH8 has its expression controlled by NOG [PMID 27188386].
ALKBH8 is affected by 17beta-estradiol [PMID 31614463]; 4,4'-sulfonyldiphenol [PMID 27685785, 31601247]; 5-fluorouracil [PMID 16510598]; Arsenic [PMID 25304211]; acrolein [PMID 32699268]; aflatoxin B1 [PMID 27153756]; all-trans-retinoic acid [PMID 33167477]; alpha-pinene [PMID 32699268]; benzo[a]pyrene [PMID 27901495]; bisphenol A [PMID 28505145, 31601247]; butanal [PMID 26079696]; cylindrospermopsin [PMID 24921660]; dorsomorphin [PMID 27188386]; ozone [PMID 32699268]; paracetamol [PMID 29067470, 33387578]; perfluorononanoic acid [PMID 32588087]; potassium chromate [PMID 22714537]; urethane [PMID 28818685]; valproic acid [PMID 23179753, 26272509, 27188386, 29154799]; volatile organic compound [PMID 32699268].